MNXR170175: L-glutamyl-[BtrI acyl-carrier protein] decarboxylase

Reaction: gamma-L-glutamyl-[BtrI ACP] (MNXM1090719) = 4-aminobutanoyl-[BtrI ACP] (MNXM1090721) + CO2 (MNXM13)
Not balanced or not checked.
Compounds:
- gamma-L-glutamyl-[BtrI ACP] (MNXM1090719; rheaG:13742)
- 4-aminobutanoyl-[BtrI ACP] (MNXM1090721; rheaG:13744)
- CO2 (MNXM13; chebi:16526), CO2, charge 0, SMILES O=C=O
EC numbers: 4.1.1.95 (L-glutamyl-[BtrI acyl-carrier protein] decarboxylase)

The same reaction in each source database:
- Rhea 53956: gamma-L-glutamyl-[BtrI ACP] + H(+) = 4-aminobutanoyl-[BtrI ACP] + CO2
